MNXR165152: lipid IVA palmitoyltransferase

Reaction: lipid A-core oligosaccharide (E. coli K-12 core type) + a 1-palmitoyl-2-acyl-sn-glycerol 3-phosphate = a 2-acyl-sn-glycerol 3-phosphate + a hepta-acylated core oligosaccharide lipid A (E. coli K-12 type)
Not balanced or not checked.
EC numbers: 2.3.1.251 (lipid IVA palmitoyltransferase)

The same reaction in each source database:
- MetaCyc RXN-20916: a 1-palmitoyl-2-acyl-sn-glycerol 3-phosphate + lipid A-core oligosaccharide (E. coli K-12 core type) => a hepta-acylated core oligosaccharide lipid A (E. coli K-12 type) + a 1-lysophosphatidate
